# an (R)-3-hydroxydecanoyl-[acp]  (Acyl carrier protein, acpP, UniProt P0A6A8)

Organism: Escherichia coli K-12

## Function
Carrier of the growing fatty acid chain in fatty acid biosynthesis.